Category: proteoglycan
Organism: Homo sapiens
Source: Matrisome, functional category of intercellular communication
Parent category: ecm

Members (34):
1. , ACAN, ASPN, BCAN, BGN, CHAD, CHADL, DCN, EPYC, ESM1, FMOD, HAPLN1, HAPLN2, HAPLN3, HAPLN4, HSPG2, IMPG1, IMPG2, KERA, LUM, NCAN, NYX, OGN, OMD, OPTC, PODN, PODNL1, PRELP, PRG2, PRG4, SPOCK1, SPOCK2, SPOCK3, VCAN